Regulated entity: RFPL3
Type: protein
Organism: Homo sapiens
Identifier: O75679
Protein name: Ret finger protein-like 3

Curated causal relations that act on it:
- Ub:E2 (complex: E2 conjugating enzyme, Ubiquitin) up-regulates the activity of RFPL3 by ubiquitination.
  Evidence (PMID 34199813; Homo sapiens): The ubiquitination process is mediated sequentially by three classes of enzymes consisting of a Ub-activating enzyme E1, a Ub-conjugating enzyme E2, and a Ub ligase E3. Ub is first activated by E1 in an adenosine 5′-triphosphate (ATP)-dependent manner t